IL-6 causes myocardial fibrosis through the JAK/STAT3 signaling pathway
JAK/STAT3 signaling in cardiac fibrosis: a promising therapeutic target. Heng Jiang, et al. Front Pharmacol. 2024;15(NA). PMC10940489, F6

IL-6 causes myocardial fibrosis through the JAK/STAT3 signaling pathway. IL-6 binds to its receptor, IL-6R, forming a complex that activates the gp130 receptor. This activation triggers the JAK family of tyrosine kinases. Once activated, these JAKs phosphorylate STAT3, a crucial step in the signaling pathway. Phosphorylated STAT3 dimerizes and translocates into the nucleus. There, STAT3 dimers bind to specific DNA sequences, promoting the transcription of genes that are pivotal in mediating inflammation and fibrosis. (By Figdraw)

Text mining of the figure suggests these Homo sapiens genes: IL6, STAT3, IL6R, IL6ST, LRPPRC, JAK1, JAK2, JAK3, TYK2, COL6A1, COL6A2, COL6A3, COL6A5, COL6A6, COL7A1, COL8A1, COL8A2, COL9A1, COL9A2, COL9A3, COL10A1, COL11A1, COL11A2, COL12A1, COL13A1, COL14A1, COL15A1, COL16A1, COL17A1, COL18A1, COL19A1, COL20A1, COL21A1, COL22A1, COL23A1, COL24A1, COL25A1, COL26A1, COL27A1, COL28A1, COL1A1, COL1A2, COL4A1, COL4A2, COL4A3, COL4A4, COL4A5, COL4A6, COL5A1, COL5A2, COL5A3, ACTA1
